Reaction: Mg2+ <-> Mg2+ (SABIO-RK)

Mus musculus: enzyme, Nipa1 (Q8BHK1). Source: NIPA1(SPG6), the basis for autosomal dominant form of hereditary spastic paraplegia, encodes a functional Mg2+ transporter (PMID 17166836).
  - Mg2+ => Mg2+; rate law Michaelis-Menten; recombinant; pH 7.6, 21 °C; concentration(Mg2+) 0 to 0.005 M, Km(Mg2+) 0.00069 ± 0.00021 M
Salmonella typhimurium: enzyme. Source: Magnesium transport in Salmonella typhimurium: 28Mg2+ transport by the CorA, MgtA, and MgtB systems (PMID 2670893).
  - Mg2+ => Mg2+; 20 °C; Vmax 4e-13 ± 1e-13 mol/s, Km(Mg2+) 1.2e-05 ± 7e-06 M
  - Mg2+ => Mg2+; inhibited by Ca2+; rate law Inhibition; 20 °C; Ki(Ca2+) 0.0003 M
  - Mg2+ => Mg2+; inhibited by Co2+; rate law Inhibition; 20 °C; Ki(Co2+) 4e-05 M
  - Mg2+ => Mg2+; inhibited by Ni2+; rate law Inhibition; 20 °C; Ki(Ni2+) 3e-05 M
  - Mg2+ => Mg2+; 37 °C; Km(Mg2+) 2.9e-05 M, Vmax 1.917e-12 mol/s
  - Mg2+ => Mg2+; 37 °C; Km(Mg2+) 6e-06 M, Vmax 1.25e-12 mol/s
  - Mg2+ => Mg2+; inhibited by Co2+; rate law Inhibition; 37 °C; Ki(Co2+) 8e-06 M
  - Mg2+ => Mg2+; inhibited by Mn2+; rate law Inhibition; 37 °C; Ki(Mn2+) 4e-05 M
  - Mg2+ => Mg2+; inhibited by Ni2+; rate law Inhibition; 37 °C; Ki(Ni2+) 1.3e-05 M
Salmonella typhimurium: enzyme, corA (P0A2R8). Source: Magnesium transport in Salmonella typhimurium: 28Mg2+ transport by the CorA, MgtA, and MgtB systems (PMID 2670893).
  - Mg2+ => Mg2+; 20 °C; Vmax 4.167e-12 mol/s, Km(Mg2+) 1.5e-05 M
  - Mg2+ => Mg2+; inhibited by Ca2+; rate law Inhibition; 20 °C; Ki(Ca2+) 0.005 M
  - Mg2+ => Mg2+; inhibited by Co2+; rate law Inhibition; 20 °C; Ki(Co2+) 5e-05 M
  - Mg2+ => Mg2+; inhibited by Mn2+; rate law Inhibition; 20 °C; Ki(Mn2+) 3e-05 M
  - Mg2+ => Mg2+; inhibited by Ni2+; rate law Inhibition; 20 °C; Ki(Ni2+) 0.0005 M
Salmonella typhimurium: enzyme, corA (P0A2R8). Source: Magnesium transport in Salmonella typhimurium: characterization of magnesium influx and cloning of a transport gene (PMID 3536881).
  - Mg2+ => Mg2+; concentration(Mg2+) 0.01 M, Km(Mg2+) 3e-06 M, Vmax 6.667e-12 mol/s
  - Mg2+ => Mg2+; concentration(Mg2+) 0.01 M, Vmax 4.167e-12 mol/s, Km(Mg2+) 1.5e-05 M
  - Mg2+ => Mg2+; Km(Mg2+) 2e-06 M, concentration(Mg2+) 0.01 M, Vmax 8.333e-12 mol/s
  - Mg2+ => Mg2+; Vmax 0 to 8.333e-13 mol/s, Km(Mg2+) 1.5e-05 M, concentration(Mg2+) 0.01 M
  - Mg2+ => Mg2+; Km(Mg2+) 1.5e-05 M, concentration(Mg2+) 0.01 M, Vmax 0 to 8.333e-13 mol/s
  - Mg2+ => Mg2+; concentration(Mg2+) 0.01 M, Vmax 1.583e-11 mol/s, Km(Mg2+) 1.5e-05 M
  - Mg2+ => Mg2+; Km(Mg2+) 1.5e-05 M, Vmax 1.333e-11 mol/s, concentration(Mg2+) 0.01 M
Salmonella typhimurium:
  - Mg2+ => Mg2+; rate law Inhibition; 20 °C; Ki(Zn2+) 7e-06 M